Cdk5-gated light signal
Cyclin-dependent kinase 5 (Cdk5) activity is modulated by light and gates rapid phase shifts of the circadian clock. Andrea Brenna, et al. eLife. 2025 Feb 12;13(NA). PMC11820109, F7

(a) Cdk5 is active during the dark portion of the day. Active Cdk5 with its co-activator p35 phosphorylates PER2, which leads to stabilization and nuclear translocation of this protein that is abundant at zeitgeber time (ZT) 12. At the same time CDK5 phosphorylates DARPP32, which inhibits the PKA signaling pathway. (b) Light perceived in the dark phase at ZT14 leads to detachment of p35 from Cdk5 stopping Cdk5 activity. DARPP32 is not phosphorylated and hence can’t inhibit PKA. PKA that is activated by the light signal is phosphorylated and can mediate cAMP response element-binding protein (CREB) phosphorylation via T-type calcium channels (Cav3.1) and the CaMK pathway leading to a transcriptionally active complex on the CRE element present in the promoters of many light-responsive genes such as Per1, Dec1, Gem, and Sik1. Overall, a light pulse at ZT14 will activate CREB phosphorylation and a protein complex will form. This complex needs phosphorylated PER2 that has accumulated in the nucleus between ZT12 and ZT14 to initiate the transcription of light-responsive genes. Both arms are necessary to build up a transcriptionally functional complex. Both arms depend on the presence and activity of CDK5, which therefore gates the light signal at ZT14. It is very likely that the amount of PER2 protein in the nucleus determines at least in part the magnitude of the phase delay, which depends on the timing of the light signal

Text mining of the figure suggests these Homo sapiens genes: CDK5, PER2, PER1, GEM, SIK1, CRTC1
